Relations of Homo sapiens COPRS in Comparative Toxicogenomics Database, through Pathway Commons
Pathway Commons computed the links between genes from records about chemicals. Many just mean that two genes share a chemical or a treatment in the cited papers.

COPRS has its state changed by AQP7 [PMID 11972053, 32406909]; AQP9 [PMID 11972053, 19341753, 32406909]; AS3MT [PMID 28537708, 32406909]; CTSL [PMID 23968587, 32406909]; GSTO1 [PMID 16930657, 32406909]; PNP [PMID 12928150, 19248796, 32406909]; SLCO1B1 [PMID 16479312, 32406909].
COPRS is affected by FR900359 [PMID 37730182]; all-trans-retinoic acid [PMID 33167477]; arsenite(3-) [PMID 32406909]; benzo[a]pyrene [PMID 27901495]; calcitriol [PMID 21592394]; copper(II) sulfate [PMID 19549813]; ivermectin [PMID 32959892]; lead(0) [PMID 28903495]; sodium arsenite [PMID 28589171, 34032870]; temozolomide [PMID 31758290]; testosterone [PMID 21592394]; valproic acid [PMID 25979313].
COPRS is in a complex with G3BP1.